MNXR191846: reaction in the MetaNetX namespace

Reaction: cholesterol + a reduced flavin + O2 = an oxidized flavin + (22R)-hydroxycholesterol + H2O
Not balanced or not checked.
Compounds:
- cholesterol (MNXM726122; chebi:16113), C27H46O, charge 0, SMILES CC(C)CCC[C@@H](C)[C@H]1CC[C@H]2[C@@H]3CC=C4C[C@@H](O)CC[C@]4(C)[C@H]3CC[C@]12C
- a reduced flavin (MNXM728238; chebi:62787), C12H11N4O2*, charge 0, SMILES [*]N1C2=CC(C)=C(C)C=C2NC2=C1NC(=O)NC2=O
- O2 (MNXM735438; chebi:15379), O2, charge 0, SMILES O=O
- an oxidized flavin (MNXM729100; chebi:60531), C12H8N4O2*, charge -1, SMILES [*]N1C2=CC(C)=C(C)C=C2N=C2C(=O)[N-]C(=O)N=C21
- (22R)-hydroxycholesterol (MNXM90173; chebi:67237), C27H46O2, charge 0, SMILES CC(C)CC[C@@H](O)[C@@H](C)[C@H]1CC[C@H]2[C@@H]3CC=C4C[C@@H](O)CC[C@]4(C)[C@H]3CC[C@]12C
- H2O (WATER; mnx:WATER), H2O, charge 0, SMILES [H]O[H]
EC numbers: 1.14.14

The same reaction in each source database:
- MetaCyc RXN18C3-235: cholesterol + a reduced [NADPH-hemoprotein reductase] + dioxygen => (22R)-22-hydroxycholesterol + an oxidized [NADPH-hemoprotein reductase] + H2O
